microtubule-associated protein She1 coordinates directional spindle positioning
Organism: Saccharomyces cerevisiae S288C
Type: Gene Ontology causal activity model

Activities:
1. microtubule binding, enabled by SHE1 [PMID 23142046]
   occurs in: mitotic spindle [PMID 17634282]
   part of: establishment of mitotic spindle localization [PMID 34854468]

Gene products: SHE1